Pathway figure: Pathway for glycine and serine biosynthesis in CC7-B01 response to heat stress
Paper: Increased incompatibility of heterologous algal symbionts under thermal stress in the cnidarian-dinoflagellate model Aiptasia. Maha J. Cziesielski, et al. Commun Biol. 2022;5:760. PMC9334593, F6
Candidate Homo sapiens genes, from OCR of the figure and alias matching: PHGDH, PSPH, SARDH, GNMT, BAD, BHMT, DMGDH

Caption: In a stable symbiosis, symbiont-produced carbohydrates are a main source of carbon backbones for the synthesis of nonessential amino acids in the cnidarian host (left side). In contrast, pathways using food-derived choline and betaine for amino acid biosynthesis are down-regulated (right side). During stress exposure, the stable state of the symbiosis shifts to a carbon-limited state, resulting in increased dependency of the host on external carbon sources. In response, the amino acid biosynthesis pathway using food-derived carbon sources is now up-regulated, while the pathway relying on symbiont-derived glucose is down-regulated. Colours represent the direction of expression change: dark red–significantly up-regulated, orange–up-regulated, dark blue–significantly down-regulated, light blue down-regulated (GLUT–glucose transporter, PHGDH–phosphoglycerate dehydrogenase, PSAT–phosphohydroxythreonine amino- transferase, PSPH–phosphoserine phosphatase, SHMT–serine hydroxymethyltransferase, ChT–choline transporter, ChD–choline dehydrogenase, BAD–Bcl2 associated death promoter, BHMT–betaine—homocysteine S-methyltransferase, DMGHD–dimethylglycine dehydrogenase, GNMT–glycine N-methyltransferase, SARDH–sarcosine dehydrogenase).
